Organism: Oryza sativa

Steps in order:

Step 1: 2-dehydro-3-deoxyphosphoheptonate aldolase
D-erythrose-4-phosphate is converted into 3-deoxy-D-arabino-heptulosonate-7-phosphate by enzymatic activity of 3-deoxy-7-phosphoheptulonate synthase.
Equation: D-erythrose-4-phosphate + H2O + PEP -> 3-deoxy-D-arabino-heptulosonate-7-phosphate + Pi
Takes place in: plastid stroma
Catalysed by: 3-deoxy-7-phosphoheptulonate synthase, 3-deoxy-7-phosphoheptulonate synthase activity (EC 2.5.1.54)
Where:
  PEP = phosphonatoenolpyruvate
  3-deoxy-D-arabino-heptulosonate-7-phosphate = 7-phospho-2-dehydro-3-deoxy-D-arabino-heptonic acid
  3-deoxy-7-phosphoheptulonate synthase = any of phospho-2-dehydro-3-deoxyheptonate aldolase (LOC_OS03G27230.1) (DAHPS1), phospho-2-dehydro-3-deoxyheptonate aldolase (LOC_OS10G41480.1) (Os10g0564400), phospho-2-dehydro-3-deoxyheptonate aldolase (LOC_OS08G37790.1) (Os08g0484500), phospho-2-dehydro-3-deoxyheptonate aldolase (LOC_OS07G42960.1) (DAHPS2)
Leads to: step 2

Step 2: 3-dehydroquinate synthase
3-deoxy-D-arabino-heptulosonate-7-phosphate is converted into 3-dehydroquinate by enzymatic activity of 3-dehydroquinate synthase.
Equation: 3-deoxy-D-arabino-heptulosonate-7-phosphate -> 3DHQ + Pi
Takes place in: plastid stroma
Catalysed by: 3-dehydroquinate synthase (LOC_OS09G36800.1) (Os09g0539100), 3-dehydroquinate synthase activity (EC 4.2.3.4)
Where:
  3DHQ = 3-dehydroquinate
Leads to: step 3

Step 3: 3-dehydroquinate dehydratase
3-dehydroquinate is converted into 3-dehydro-shikimate by enzymatic activity of 3-dehydroquinate dehydratase.
Equation: 3DHQ -> 3-dehydro-shikimate + H2O
Takes place in: plastid stroma
Catalysed by: Shikimate / 3-dehydroquinate dehydrogenase [cytosol], 3-dehydroquinate dehydratase activity (EC 4.2.1.10)
Where:
  3-dehydro-shikimate = 3-dehydroshikimic acid
  Shikimate / 3-dehydroquinate dehydrogenase = any of bifunctional 3-dehydroquinate dehydratase/shikimate dehydrogenase,chloroplast precursor (LOC_OS12G34874.1), bifunctional 3-dehydroquinate dehydratase/shikimate dehydrogenase,chloroplast precursor (LOC_OS01G27750.1)
Leads to: step 4

Step 4: Shikimate 5-dehydrogenase
3-dehydro-shikimate is converted into shikimate by enzymatic activity of shikimate dehydrogenase.
Equation: 3-dehydro-shikimate + NADPH -> SKM + NADP+
Takes place in: plastid stroma
Catalysed by: Shikimate / 3-dehydroquinate dehydrogenase [cytosol], shikimate 3-dehydrogenase (NADP+) activity (EC 1.1.1.25)
Where:
  SKM = shikimic acid
Leads to: step 5

Step 5: shikimate-kinase
Shikimate is converted into shikimate-3-phosphate by enzymatic activity of shikimate kinase.
Equation: SKM + ATP -> SKMP + ADP
Takes place in: plastid stroma
Catalysed by: Shikimate kinase, shikimate kinase activity (EC 2.7.1.71)
Where:
  SKMP = 3-phosphoshikimic acid
  Shikimate kinase = any of shikimate kinase (LOC_OS04G54800.1) (SK3), expressed protein//shikimate kinase (LOC_OS02G46220.1), shikimate kinase (LOC_OS02G51410.1) (SK1), shikimate kinase (LOC_OS01G01302.1) (Os01g0102600), protein binding protein (LOC_OS10G41580.1), shikimate kinase (LOC_OS06G12150.1) (SK2), CS domain containing protein (LOC_OS10G42700.1) (Os10g0577700)
Leads to: step 6

Step 6: 3-phosphoshikimate 1-carboxyvinyltransferase
Shikimate-3-phosphate is converted into 5-enolpyruvyl-shikimate-3-phosphate by enzymatic activity of 3-phosphoshikimate 1-carboxyvinyltransferase.
Equation: SKMP + PEP -> 5-enolpyruvyl-shikimate-3-phosphate + Pi
Takes place in: plastid stroma
Catalysed by: 3-phosphoshikimate 1-carboxyvinyltransferase (LOC_OS06G04280.1), 3-phosphoshikimate 1-carboxyvinyltransferase activity (EC 2.5.1.19)
Where:
  5-enolpyruvyl-shikimate-3-phosphate = 5-O-(1-carboxyvinyl)-3-phosphoshikimic acid
Leads to: step 7

Step 7: Chorismate synthase
5-enolpyruvyl-shikimate-3-phosphate is converted into chorismate by enzymatic activity of chorismate synthase.
Equation: 5-enolpyruvyl-shikimate-3-phosphate + Pi -> CRSM
Takes place in: plastid stroma
Catalysed by: chorismate synthase 2 (LOC_OS03G14990.1) (Os03g0254800), chorismate synthase activity (EC 4.2.3.5)
Where:
  CRSM = chorismic acid

Members (16): DAHPS1, DAHPS2, LOC_OS01G27750, LOC_OS02G46220, LOC_OS06G04280, LOC_OS10G41580, LOC_OS12G34874.1, Os01g0102600, Os03g0254800, Os08g0484500, Os09g0539100, Os10g0564400, Os10g0577700, SK1, SK2, SK3

These steps make up the pathway: Chorismate biosynthesis
Plant Reactome R-OSA-1119430; GO: chorismate biosynthetic process (GO:0009423)

Part of: Amino acid biosynthesis

chorismate biosynthesis
Developed by Gramene.org